Organism: Rhodopseudomonas palustris (strain ATCC BAA-98 / CGA009)

Sub-pathway: UDP from UMP (UMPK route)
Step 1 of 1: Uridylate kinase, gene pyrH (RPA2920), UniProt Q6N5Q3, EC 2.7.4.22
  UMP + ATP = UDP + ADP [RHEA:24400]
  Regulation: Inhibited by UTP.
  Location: Cytoplasm
  Function: Catalyzes the reversible phosphorylation of UMP to UDP.
  Evidence for the pathway: by sequence model

Sub-pathway: CTP from UDP
Step 2 of 2: CTP synthase, gene pyrG (RPA2886), UniProt Q6N5T4, EC 6.3.4.2
  UTP + L-glutamine + ATP + H2O = CTP + L-glutamate + ADP + phosphate + 2 H(+) [RHEA:26426]
  L-glutamine + H2O = L-glutamate + NH4(+) [RHEA:15889]
  UTP + NH4(+) + ATP = CTP + ADP + phosphate + 2 H(+) [RHEA:16597]
  Regulation: Allosterically activated by GTP, when glutamine is the substrate; GTP has no effect on the reaction when ammonia is the substrate. The allosteric effector GTP functions by stabilizing the protein conformation that binds the tetrahedral intermediate(s) formed during glutamine hydrolysis. Inhibited by the product CTP, via allosteric rather than competitive inhibition.
  Evidence for the pathway: by sequence model

Pathway: CTP biosynthesis via de novo pathway (pyrimidine metabolism) in Rhodopseudomonas palustris (strain ATCC BAA-98 / CGA009).
